Organism: Homo sapiens

Regulation collected from pathway and interaction resources:
Binding partners, no direction known: ISCA2 [HINT, IntAct; PMID 31831856, 33961781]

Intercellular roles and location: intracellular

Target: IBA57
Identifier: Q5T440
Protein name: Iron-sulfur cluster assembly factor IBA57, mitochondrial